# carnitine 3-dehydrogenase
EC 1.1.1.108
Class: Oxidoreductases > Acting on the CH-OH group of donors > With NAD+ or NADP+ as acceptor
Systematic name: carnitine:NAD+ 3-oxidoreductase

[Reaction]
- carnitine + NAD+ = 3-dehydrocarnitine + NADH + H+

[Reactions in KEGG]
- Carnitine + NAD+ <=> 3-Dehydrocarnitine + NADH + H+ (R02395)

[Substrates]
- carnitine; NAD+

[Products]
- 3-dehydrocarnitine; NADH; H+

[Orthologs]
- carnitine 3-dehydrogenase / betainyl-CoA thioesterase (K27497)
- carnitine 3-dehydrogenase (lcdH, cdhA, K17735)

[History]
- EC 1.1.1.108 created 1972

[References]
- Aurich H et al. [Purification and properties of carnitine dehydrogenase from Pseudomonas aeruginosa]. Eur J Biochem 6:196-201 (1968) PMID:4302217
- Schopp W et al. [Kinetic studies of the reaction mechanism of carnitine dehydrogenase of Pseudomonas aeruginosa] Eur J Biochem 10:56-60 (1969) PMID:4310279
